Schematic representation of the proposed model for the GhMKK6–miR5272a feedback loop
ghr-miR5272a-mediated regulation of GhMKK6 gene transcription contributes to the immune response in cotton. Chen Wang, et al. J Exp Bot. 2017 Dec 16;68(21-22):5895-5906. PMC5854127, Fig. 7

Schematic representation of the proposed model for the GhMKK6–miR5272a feedback loop. After F. oxysporum infects cotton, the GhMKK6-mediated signal transduction pathway is activated, which enhances F. oxysporum resistance via inducing SA- and/or JA-mediated defence responses. miR5272a regulates the expression of GhMKK6 via a negative-feedback loop mechanism. (This figure is available in colour at JXB online.)

Candidate Homo sapiens genes, from OCR of the figure and alias matching: MAPK3, MAPK9, MAPK14, MAPK13, MAPK1, MAPK11, MAPK8, MAPK10, MAPK12
